Causal activity model. Organism: Saccharomyces cerevisiae S288C.

1. NuA4 histone acetyltransferase complex binding, enabled by GDS1 [PMID 34694912]
   occurs in: nucleus [PMID 34694912]

Gene products: GDS1

Model: enabled by GDS1 Scer